Organism: Bos taurus
Type: enzyme
General function: Energy production and conversion
Specific function: Core subunit of the mitochondrial membrane respiratory chain NADH dehydrogenase (Complex I) that is believed to belong to the minimal assembly required for catalysis. Complex I functions in the transfer of electrons from NADH to the respiratory chain. The immediate electron acceptor for the enzyme is believed to be ubiquinone.

Associated metabolites
Ubiquinol; QH2; NADH; Ubiquinone; Ubiquinol-6

Protein: NADH-ubiquinone oxidoreductase chain 5 (gene ND5, UniProt Q45LK5, BMDBP00300)